Ortholog: desulfo-A47934 sulfotransferase
KEGG ortholog K21015
Symbol: staL
EC: 2.8.2.36

## Functional classification
* KEGG Orthology (KO) > Not Included in Pathway or Brite > Unclassified: metabolism > Enzymes with EC numbers
* Enzymes > 2. Transferases > 2.8  Transferring sulfur-containing groups > 2.8.2  Sulfotransferases > 2.8.2.36  desulfo-A47934 sulfotransferase

## References
* Shi R et al. Crystal structure of StaL, a glycopeptide antibiotic sulfotransferase from Streptomyces toyocaensis. J Biol Chem 282:13073-86 (2007) PMID:17329243
